Transcriptome Analysis of Retinoic Acid-Inducible Gene I Overexpression Reveals the Potential Genes for Autophagy-Related Negative Regulation
Transcriptome Analysis of Retinoic Acid-Inducible Gene I Overexpression Reveals the Potential Genes for Autophagy-Related Negative Regulation. Shaotang Ye, et al. Cells. 2022 Jul;11(13):2009. PMC9265583, F11

Path-act-network analysis of KEGG signaling pathway enrichment of DEGs.
